One subsystem of iCN900, a genome-scale metabolic model of Clostridioides difficile 630: 12 reactions and 6 genes.

1. SELt
   Selenate [extracellular space] ⇌ Selenate [cytosol]

2. Selenate reductase
   Menaquinol 8 + Selenate → H2O + Menaquinone 8 + Selenite  (cytosol)
   Genes: XdhD [CD630_20990]

3. SLGTH
   Reduced glutathione + H+ + Selenite → Selenodiglutathione + Oxidized glutathione + H2O  (cytosol)

4. Selenate glutathione reductase II
   Selenodiglutathione + H+ + NADPH → Glutathiolselenolate + Reduced glutathione + NADP+  (cytosol)

5. Selenate glutathione reductase III
   Glutathiolselenolate + NADPH → Reduced glutathione + NADP+ + Selenide  (cytosol)

6. Selenophosphate synthase, EC 2.7.9.3
   ATP + H2O + Selenide → AMP + Phosphate + Selenophosphate  (cytosol)
   Genes: selD [CD630_24960]

7. SELPTRN
   L-Seryl-tRNA(Sec) + Selenophosphate → H+ + Phosphate + L-Selenocysteinyl-tRNA(Sec)  (cytosol)
   Genes: selA [CD630_24950] or CD630_36420

8. SELP
   L-Selenocysteinyl-tRNA(Sec) → Selenoprotein  (cytosol)
   Genes: selB [CD630_24930]

9. SERLTRN
   ATP + L-Serine + TRNA(SeCys) → AMP + Diphosphate + L-Seryl-tRNA(Sec)  (cytosol)

10. Selenite transport via diffusion, cytosol
   Selenite [extracellular space] → Selenite [cytosol]

11. SELCYH
   H2O + L-selenocystathionine → Ammonium + Pyruvate + Seleno-L-homocysteine  (cytosol)
   Genes: malY [CD630_30290]

12. SELCDH
   L-selenocystathionine ⇌ 2-aminoprop-2-enoate + H+ + Seleno-L-homocysteine  (cytosol)
   Genes: malY [CD630_30290]

Genes: selB, selA, CD630_36420, selD, XdhD, malY

Subsystem: Inorganic Ion Transport and Metabolism